Curated model of A. baumannii ATCC 19606 (BioModels MODEL2406250008): Phenylalanine, tyrosine and tryptophan biosynthesis; rn00402 Benzoxazinoid biosynthesis; rn01100 Metabolic pathways; rn01110 Biosynthesis of secondary metabolites
Organism: Acinetobacter baumannii ATCC 19606 = CIP 70.34 = JCM 6841
1 reaction and 1 gene.

- Indole + D-Glyceraldehyde 3-phosphate <=> Indoleglycerol phosphate in the cytoplasm. (1S,2R)-1-C-(indol-3-yl)glycerol 3-phosphate D-glyceraldehyde-3-phosphate-lyase (EC 4.1.2.8, 4.2.1.20), encoded by PROKKA_01723.